Curated chemical-gene interactions, Comparative Toxicogenomics Database
Organism: Caenorhabditis elegans

Effects on cell and tissue processes:
- the compound affects meiotic chromosome separation (PMID 30763314)

Compound: 2-Propanol (MeSH D019840)
